MNXR206616: reaction in the MetaNetX namespace

Reaction: (2S,6R,10R)-trimethyl-hendecanoyl-CoA + 4 H(+) = (2S,6R,10R)-Trimethyl-hendecanoyl-CoA
Mass and charge balanced.
Compounds:
- (2S,6R,10R)-trimethyl-hendecanoyl-CoA (MNXM1560417; vmhM:CE5935), C35H58N7O17P3S, charge -4, SMILES CC(C)CCC[C@H](C)CCC[C@H](C)C(=O)SCCN=C([O-])CCN=C([O-])C(O)C(C)(C)COP(=O)(O)OP(=O)(O)OC[C@H]1O[C@@H](N2C=NC3=C(N)N=CN=C32)[C@@H](O)[C@H]1OP(=O)([O-])[O-]
- H(+) (MNXM1; mnx:PROTON), H, charge 1, SMILES [H+]
- (2S,6R,10R)-Trimethyl-hendecanoyl-CoA (MNXM30997; chebi:180894), C35H62N7O17P3S, charge 0, SMILES CC(C)CCCC(C)CCCC(C)C(=O)SCCNC(=O)CCNC(=O)C(O)C(C)(C)COP(=O)(O)OP(=O)(O)OCC1OC(N2C=NC3=C2N=CN=C3N)C(O)C1OP(=O)(O)O

The same reaction in each source database:
- VMH RE3083X: (2S,6R,10R)-trimethyl-hendecanoyl-CoA => (2R,6R,10R)-trimethyl-hendecanoyl-CoA
